Oxoamide (Homo sapiens): relations recorded in HumanCyc
The pairs below are inferred automatically from reactions and complexes. Any citations are for those, not for the pair itself.

Oxoamide is produced from 5'-Hydroxycotinine [PMID 10409404, 15734728].
Oxoamide is used to produce 4-oxo-4-(pyridin-3-yl)butanoate [PMID 13872096, 15734728].